Pathway figure: The MAPK pathway in melanoma
Paper: Modelling of Protein Kinase Signaling Pathways in Melanoma and Other Cancers. Manfred Kunz, et al. Cancers (Basel). 2019 Apr;11(4):465. PMC6520749, F1

Caption: Schematic representation of the MAPK pathway in melanoma. Neuroblastoma RAS viral oncogene homolog (NRAS) and v-Raf murine sarcoma viral oncogene homolog B (BRAF) are the most commonly mutated oncogenes in melanoma and are strong activators of the MAPK pathway. Within this pathway negative feedback occurs towards mitogen-activated protein kinase kinase 1/2 (MEK1/2), BRAF and son of sevenless homolog (SOS). BRAF and MEK1/2 may by targeted by specific small molecule inhibitors. The activated MAPK pathway further activates transcription factors such as Ets-1, Elk-1, c-Fos, and CREB-1. Abbreviations: RTK, receptor tyrosine kinase; Shc, Src homology 2 domain containing adaptor protein; Grb-2, growth factor receptor bound protein 2; SOS, son of sevenless homolog. Ets-1, V-Ets avian erythroblastosis virus E26 oncogene; Elk-1, ETS-like gene 1; c-Fos, Fos proto-oncogene, AP-1 transcription factor subunit; CREB-1, CAMP responsive element binding protein 1.
